IL27: innate immunity interactions
Curated in InnateDB. Organism: Homo sapiens.

- Complex of 3 interactors (physical association; IL27 dna). electrophoretic mobility supershift assay, dendritic cell, PMID 17985330
- IL27 interacts with EGR1 (physical association; IL27 dna). chromatin immunoprecipitation assay, lymphocyte, chronic myeloid leukemia cell line, PMID 20690147
- IL27 interacts with IRF1 (transcriptional regulation; IL27 dna). electrophoretic mobility supershift assay, dendritic cell, PMID 17985330
- IL27 interacts with IRF3 (physical association; IL27 dna). chromatin immunoprecipitation assays, dendritic cell, monocyte-derived dendritic cell, PMID 17548596
- IL27 interacts with Irf1 (physical association; Irf1 dna, IL27 dna). electrophoretic mobility supershift assay, dendritic cell, bone marrow, PMID 17548596
- IL27 interacts with Irf3 (transcriptional regulation; IL27 dna). electrophoretic mobility supershift assay, dendritic cell, bone marrow, PMID 17548596